Possible Homo sapiens genes, matched automatically to the figure's text: APOA1, PLTP, APC2, LPL, MMP1, UCP1, ILK, UBC, AQP7

Caption: The enriched DGEs in the PPAR signaling pathway There were three pairwise comparison groups (CG vs HS, CG vs HR and HS vs HR) in our study, and there were three kinds of DEGs from the different comparison groups. And it is hard to show the downregulated or upregulated information in one figure. For instance, the A gene was included in both the DEGs of CG vs HS group, and the CG vs HR group, and it was upregulated in the HS group when comparing with CG and HS, while downregulated in the HR group when comparing the CG and HR. Hence, we only show the group information of enriched DEGs with colors: Green, DGSs existing in only one pairwise comparison group; Red, DEGs existing in any two pairwise comparison groups; Yellow, DGSs existing in all three pairwise comparison groups. (For interpretation of the references to color in this figure legend, the reader is referred to the Web version of this article.)
Paper: Transcriptomics analysis reveals candidate genes and pathways for susceptibility or resistance to Singapore grouper iridovirus in orange-spotted grouper (Epinephelus coioides). Min Yang, et al. Dev Comp Immunol. 2019 Jan;90:70-79. PMC7102672, Fig. 5
Pathway figure: Enriched DGEs in the PPAR signaling pathway There were three pairwise comparison groups (CG vs HS, CG vs HR and HS vs HR) in our study, and there were three kinds of DEGs from the different comparison groups
